altered, inner ear development leads to Reduced, Hearing
Key event relationship 2468, AOP-Wiki
Upstream event: altered, inner ear development
Downstream event: Reduced, Hearing

Taxa (evidence): zebrafish (high)
Life stages: All life stages (moderate)
Sex: Unspecific (high)

Part of:
- GSK3beta inactivation leading to increased mortality via defects in developing inner ear (AOP 410)

Description:
The inner ear is the vertebrate organ of hearing and balance (Whitfield, 2002).

Weight of evidence:
Inner ear develops from an ectodermal thickening, the otic placode, visible on either side of the hindbrain from mid-somite stages. In the zebrafish, this placode cavitates to form a hollow ball of epithelium, the otic vesicle, from which all structures of the membranous labyrinth and the neurons of the statoacoustic (VIIIth) ganglion arise (Haddon and Lewis, 1996; Whitfield et al., 2002).

Biological plausibility:
Zebrafish serves as a model organism for hearing and deafness. Mutations in several genes connected to development of inner ear affect morphology and patterning of the inner ear epithelium, including formation of the semicircular canals and, in some, development of sensory patches (maculae and cristae). Zebrafish mutant embryos fail to balance correctly, and may swim on their sides, upside down, or in circles (Whitfield et al., 1996). This is reminiscent of the behavior of deaf mouse mutants, which often display hyperactive circling or head bobbing due to vestibular dysfunction (Whitfield, 2002).
- Dog-eared mutants show abnormal development of semicircular canals and lack cristae within the ear (Kozlowski et al., 2005), while in van gogh, semicircular canals fail to form altogether, resulting in a tiny otic vesicle containing a single sensory patch. Both mutants show irregular swimming pattern (Whitfield et al., 1996).

Empirical evidence:
No Data.

Uncertainties and inconsistencies:
No Data.

Known modulating factors:
No Data.

Quantitative understanding:
No Data.

Response-response relationship:
No Data.

Time scale:
No Data.

Feedback loops:
No Data.

Taxonomic applicability:
Key event relationship is applicable to wide range of vertebrates (Whitfield, 2015).

References:
Haddon, C. and Lewis, J. (1996) ‘Early ear development in the embryo of the zebrafish, Danio rerio’, Journal of Comparative Neurology, 365(1), pp. 113–128. doi: 10.1002/(SICI)1096-9861(19960129)365:1<113::AID-CNE9>3.0.CO;2-6.
Kozlowski, D. J. et al. (2005) ‘The zebrafish dog-eared mutation disrupts eya1, a gene required for cell survival and differentiation in the inner ear and lateral line’, Developmental Biology, 277(1), pp. 27–41. doi: 10.1016/j.ydbio.2004.08.033.
Whitfield, T. T. et al. (1996) ‘Mutations affecting development of the zebrafish inner ear and lateral line’, Development, 123, pp. 241–254. doi: 10.1242/dev.123.1.241.
Whitfield, T. T. et al. (2002) ‘Development of the zebrafish inner ear’, Developmental Dynamics, 223(4), pp. 427–458. doi: 10.1002/dvdy.10073.
Whitfield, T. T. (2002) ‘Zebrafish as a Model for Hearing and Deafness’, J Neurobiol, 53, pp. 157–171. doi: 10.1002/neu.10123.
Whitfield, T. T. (2015) ‘Development of the inner ear’, Current Opinion in Genetics and Development, 32, pp. 112–118. doi: 10.1016/j.gde.2015.02.006.